wax esters biosynthesis I

Source: MetaCyc pathway diagram

Identifier: PWY-5884

Processes:
1. a long-chain acyl-CoA + 2 H+ + 2 NADPH => 2 NADP+ + coenzyme A + a long-chain alcohol
   catalysed by: pheromone gland-specific fatty-acyl reductase; alcohol-forming fatty acyl-CoA reductase; FARAT [peroxisome]; fatty acyl-CoA reductase 1 [peroxisomal membrane]; AT3G11980
2. a long-chain alcohol + a long-chain acyl-CoA => coenzyme A + a long-chain alcohol--long-chain acyl wax ester
   catalysed by: wax synthase/diacyglycerol acyltransferase [multifunctional]; AtfA; wax synthase
